estriol 17-glucuronide
Rattus norvegicus, Comparative Toxicogenomics Database, MeSH C035954

Interactions in context:
- estriol 17-glucuronide inhibits the reaction [ABCB1 results in increased transport of estradiol-17 beta-glucuronide] (PMID 9794924)
